EC 1.1.1.49: glucose-6-phosphate dehydrogenase (NADP+) (BRENDA) (part 3 of 8)
Reaction: D-glucose 6-phosphate + NADP+ = 6-phospho-D-glucono-1,5-lactone + NADPH + H+

Protein in Escherichia coli: studied in [Olavarria 2012, Sanwal 1970, Cavalieri 1973, Fuentealba 2016]; high-level glucose-6-phosphate dehydrogenase strain [Banerjee 1972]
Natural substrates and products in Escherichia coli: D-glucose 6-phosphate + NADP+ -> 6-phospho-D-glucono-1,5-lactone + NADPH + H+ (first enzyme of the pentose phosphate pathway, one of the main sources of NADPH) [Olavarria 2012]; D-glucose 6-phosphate + NADP+ -> 6-phospho-D-glucono-1,5-lactone + NADPH + H+ [Banerjee 1972, Fuentealba 2016]; D-glucose 6-phosphate + NADP+ -> 6-phospho-D-glucono-1,5-lactone + NADPH + H+ (oxidative pentose pathway) [Sanwal 1970]; D-glucose 6-phosphate + NADP+ -> 6-phospho-D-glucono-1,5-lactone + NADPH + H+ (the enzyme is involved pentose biosynthesis) [Cavalieri 1973]
Substrates and products in Escherichia coli: D-glucose 6-phosphate + NAD+ -> 6-phospho-D-glucono-1,5-lactone + NADH + H+ (NADP+-specific enzyme. In presence of NAD+ 410fold reduction in the performance of the enzyme) [Olavarria 2012]; D-glucose 6-phosphate + NADP+ -> 6-phospho-D-glucono-1,5-lactone + NADPH + H+ (NADP+-specific enzyme. In presence of NAD+ 410fold reduction in the performance of the enzyme. Modeling of the sensitivity of reduced cofactor production by G6PDH as a function of the redox ratios of NAD/NADH (rRNAD) and NADP/NADPH (rRNADP). NADPH production sharply increases within the range of thermodynamically feasible values of rRNADP, but NADH production remains low within the range feasible for rRNAD) [Olavarria 2012]; D-glucose 6-phosphate + NAD+ -> 6-phospho-D-glucono-1,5-lactone + NADH + H+ [Banerjee 1972]; the following substances, 1 mM, are not substrates when substituted for D-glucose 6-phosphate: D-glucose 6-phosphate, D-fructose 1-phosphate, D-gluconate 6-phosphate, D-galactose 6-phosphate, D-ribose 5-phosphate, and D-glucose [Banerjee 1972]; D-glucose 6-phosphate + NADP+ -> 6-phospho-D-glucono-1,5-lactone + NADPH + H+ [Sanwal 1970, Cavalieri 1973]; D-glucose 6-phosphate + NAD+ -> 6-phospho-D-glucono-1,5-lactone + NADH + H+ (very low activity with NAD+) [Fuentealba 2016]
Cofactors in Escherichia coli: NAD+ (NADP+-specific enzyme. In presence of NAD+ 410fold reduction in the performance of the enzyme) [Olavarria 2012]; NADP+ (NADP+-specific enzyme. In presence of NAD+ 410fold reduction in the performance of the enzyme. Modeling of the sensitivity of reduced cofactor production by G6PDH as a function of the redox ratios of NAD/NADH (rRNAD) and NADP/NADPH (rRNADP). NADPH production sharply increases within the range of thermodynamically feasible values of rRNADP, but NADH production remains low within the range feasible for rRNAD) [Olavarria 2012]; NAD+ (NAD+ can replace NADP+, with 10 mM NAD+ giving 25% of the rate in the usual assay with NADP+) [Banerjee 1972]; NADP+ [Banerjee 1972]; NADP+ (almost specific for NADP+ as coenzyme. In presence of 2 and 3 mM NAD+ the velocity is about 2% compared to NADP+) [Sanwal 1970]; NADP+ (the enzyme has strong preference towards NADP+) [Fuentealba 2016]
Metals and ions in Escherichia coli: Ca2+ (1 mM, 1.4fold activation) [Banerjee 1972]; Mg2+ (1 mM, 1.6fold activation) [Banerjee 1972]; Mg2+ (activates, no absolute requirement. In the presence of saturating concentrations of spermidine or other polycations, Mg2+ ions have no further stimulatory effect) [Sanwal 1970]
Activators (+) in Escherichia coli: spermidine (activation constant: 0.2 mM) [Sanwal 1970]
Inhibitors (-) in Escherichia coli: NADPH (product inhibition with NADP+ or D-glucose 6-phosphate as the varying substrate) [Olavarria 2012]; ATP (10 mM, 50-75% inhibition, assay without MgCl2) [Banerjee 1972]; Cd2+ (1 mM, 83% inhibition) [Banerjee 1972]; Co2+ (1 mM, 56% inhibition) [Banerjee 1972]; Cu2+ (1 mM, complete inhibition) [Banerjee 1972]; Hg2+ (1 mM, complete inhibition) [Banerjee 1972]; Mn2+ (1 mM, 56% inhibition) [Banerjee 1972]; NADPH [Banerjee 1972]; NADH (allosteric inhibition, inhibition is not reversed by NAD+, AMP, or spermidine) [Sanwal 1970]; NADPH (when NADP+ is the varied substrate, NADPH NADPH is a competitive inhibitor both in the presence and absence of Mg2+, linear competitive inhibition. When glucose 6-phosphate is the varied substrate NADPH causes linear noncompetitive inhibition) [Sanwal 1970]; NADH: no inhibition at up to 0.5 mM [Cavalieri 1973]
Ki in Escherichia coli: 0.038 mM for NADPH (25°C, pH 8.0, competitive inhibition constant) [Olavarria 2012]; 2.09 mM for NADPH (25°C, pH 8.0, non-competitive inhibition constant) [Olavarria 2012]; 0.01 mM for NADPH (pH 8.0, temperature not specified in the publication, varied substrate: NADP+) [Sanwal 1970]; 0.04 mM for NADPH (pH 8.0, temperature not specified in the publication, varied substrate: glucose 6-phosphate, slope inhibition constant) [Sanwal 1970]; 0.18 mM for NADPH (pH 8.0, temperature not specified in the publication, varied substrate: glucose 6-phosphate, intercept inhibition constant) [Sanwal 1970]
KM in Escherichia coli: 0.0075 mM for NADP+ (25°C, pH 8.0) [Olavarria 2012]; 0.174 mM for D-glucose 6-phosphate (25°C, pH 8.0, cofactor: NADP+) [Olavarria 2012]; 1.25 mM for D-glucose 6-phosphate (25°C, pH 8.0, cofactor: NAD+) [Olavarria 2012]; 5.09 mM for NAD+ (25°C, pH 8.0) [Olavarria 2012]; 0.015 mM for NADP+ (25°C, pH 8.0, high-level glucose-6-phosphate dehydrogenase strain DF82) [Banerjee 1972]; 0.016 mM for NADP+ (25°C, pH 8.0, wild-type strain K-10) [Banerjee 1972]; 0.1 mM for D-glucose 6-phosphate (25°C, pH 8.0, wild-type strain K-10) [Banerjee 1972]; 0.145 mM for D-glucose 6-phosphate (25°C, pH 8.0, high-level glucose-6-phosphate dehydrogenase strain DF82) [Banerjee 1972]; 1.67 mM for NAD+ (25°C, pH 8.0) [Banerjee 1972]; the initial velocity plots of the enzyme follow the Michaelis-Menten equation in the absence of NADH. In its presence, however, the velocity versus substrate plots for NADP+ become sigmoidal but remain hyperbolic for glucose 6-phosphate as the variable substrate. Inhibition against both of the substrates of the enzyme by NADH is noncompetitive. The inhibition curves for NADH are also sigmoidal, suggesting a multisite binding of the inhibitor on the enzyme surface [Sanwal 1970]; 0.015 mM for NADP+ (pH 8.0, temperature not specified in the publication) [Sanwal 1970]; 0.07 mM for D-glucose 6-phosphate (pH 8.0, temperature not specified in the publication) [Sanwal 1970]; 0.0075 mM for NADP+ (wild type enzyme, at pH 8.2 and 25°C) [Fuentealba 2016]; 0.099 mM for NADP+ (mutant enzyme K18A, at pH 8.2 and 25°C) [Fuentealba 2016]; 0.382 mM for NADP+ (mutant enzyme R50A, at pH 8.2 and 25°C) [Fuentealba 2016]; 2.477 mM for NAD+ (mutant enzyme K18A, at pH 8.2 and 25°C) [Fuentealba 2016]; 5.09 mM for NAD+ (wild type enzyme, at pH 8.2 and 25°C) [Fuentealba 2016]; 11.74 mM for NAD+ (mutant enzyme K18A/R50A, at pH 8.2 and 25°C) [Fuentealba 2016]; 14.66 mM for NAD+ (mutant enzyme R50A, at pH 8.2 and 25°C) [Fuentealba 2016]; 17.7 mM for NADP+ (mutant enzyme K18A/R50A, at pH 8.2 and 25°C) [Fuentealba 2016]
kcat in Escherichia coli: 174 s-1 for NADP+ (25°C, pH 8.0) [Olavarria 2012]; 288 s-1 for NAD+ (25°C, pH 8.0) [Olavarria 2012]; 109 s-1 for NAD+ (mutant enzyme K18A, at pH 8.2 and 25°C) [Fuentealba 2016]; 143 s-1 for NADP+ (mutant enzyme K18A, at pH 8.2 and 25°C) [Fuentealba 2016]; 165 s-1 for NAD+ (mutant enzyme K18A/R50A, at pH 8.2 and 25°C) [Fuentealba 2016]; 171 s-1 for NAD+ (mutant enzyme R50A, at pH 8.2 and 25°C) [Fuentealba 2016]; 174 s-1 for NADP+ (wild type enzyme, at pH 8.2 and 25°C) [Fuentealba 2016]; 185 s-1 for NADP+ (mutant enzyme K18A/R50A, at pH 8.2 and 25°C) [Fuentealba 2016]; 189 s-1 for NADP+ (mutant enzyme R50A, at pH 8.2 and 25°C) [Fuentealba 2016]; 288 s-1 for NAD+ (wild type enzyme, at pH 8.2 and 25°C) [Fuentealba 2016]
kcat/KM in Escherichia coli: 56 mM-1 s-1 for NAD+ (25°C, pH 8.0) [Olavarria 2012]; 23200 mM-1 s-1 for NADP+ (25°C, pH 8.0) [Olavarria 2012]; 0.001 mM-1 s-1 for NAD+ (mutant enzyme K18A/R50A, at pH 8.2 and 25°C) [Fuentealba 2016]; 0.001 mM-1 s-1 for NADP+ (mutant enzyme K18A/R50A, at pH 8.2 and 25°C) [Fuentealba 2016]; 0.01 mM-1 s-1 for NAD+ (mutant enzyme R50A, at pH 8.2 and 25°C) [Fuentealba 2016]; 0.04 mM-1 s-1 for NAD+ (mutant enzyme K18A, at pH 8.2 and 25°C) [Fuentealba 2016]; 0.06 mM-1 s-1 for NAD+ (wild type enzyme, at pH 8.2 and 25°C) [Fuentealba 2016]; 500 mM-1 s-1 for NADP+ (mutant enzyme R50A, at pH 8.2 and 25°C) [Fuentealba 2016]; 1400 mM-1 s-1 for NADP+ (mutant enzyme K18A, at pH 8.2 and 25°C) [Fuentealba 2016]; 23200 mM-1 s-1 for NADP+ (wild type enzyme, at pH 8.2 and 25°C) [Fuentealba 2016]
Specific activity in Escherichia coli: 100 µmol/min/mg (25°C, pH 8.0, high-level glucose-6-phosphate dehydrogenase strain DF82) [Banerjee 1972]; 104 µmol/min/mg (25°C, pH 8.0, wild-type strain K-10) [Banerjee 1972]; 5.7 µmol/min/mg (pH 8.0, temperature not specified in the publication) [Sanwal 1970]
Variants in Escherichia coli: K18A (the mutant with reduced catalytic efficiency shows 35fold preference for NADP+ over NAD+ as compared to the wild type enzyme (386fold)) [Fuentealba 2016]; K18A/R50A (the mutant shows almost no activity) [Fuentealba 2016]; K18T (the mutant with reduced catalytic efficiency sshows 35fold preference for NADP+ over NAD+ as compared to the wild type enzyme (386fold)) [Fuentealba 2016]; R50A (the mutant with reduced catalytic efficiency shows 50fold preference for NADP+ over NAD+ as compared to the wild type enzyme (386fold)) [Fuentealba 2016]
Subunits in Escherichia coli: x * 52000, SDS-PAGE [Banerjee 1972]
Molecular weight in Escherichia coli: 52000 Da (x * 52000, SDS-PAGE) [Banerjee 1972]
pH optimum in Escherichia coli: 8 (assay at) [Olavarria 2012, Sanwal 1970]; 8 [Banerjee 1972]; 7.5 (assay at) [Cavalieri 1973]
pH range in Escherichia coli: 6.2-9.8 (pH 6.2: about 50% of maximal activity, pH 9.8: about 50% of maximal activity) [Banerjee 1972]
Temperature optimum in Escherichia coli: 25 °C (assay at) [Olavarria 2012, Banerjee 1972]; 28 °C (assay at) [Cavalieri 1973]
Storage in Escherichia coli: -20°C, 0.05 M Tris-Cl buffer containing 1 mM glucose 6-phosphate, pH 7.5, stable for over 2 months [Sanwal 1970]
Purification in Escherichia coli: approximately 100-fold purification [Banerjee 1972]; approximately 450fold purification [Banerjee 1972]
Names used in Escherichia coli: G6PDH [Olavarria 2012, Fuentealba 2016]; glucose-6-phosphate dehydrogenase [Fuentealba 2016]

Protein in Trypanosoma cruzi: strains Tulahuen 2 and Y [Mielniczki-Pereira 2007]; studied in [Cordeiro 2010]; G6PDH1 (Q1WBU6) [Ortiz 2011, Ortiz 2016]; Q4E0B2 [Mercaldi 2016]
Reaction and mechanism in Trypanosoma cruzi: D-glucose 6-phosphate + NADP+ = 6-phospho-D-glucono-1,5-lactone + NADPH + H+ (sequential mechanism) [Cordeiro 2010]
Natural substrates and products in Trypanosoma cruzi: glucose-6-phosphate dehydrogenase protects the parasite against reactive oxygen species [Mielniczki-Pereira 2007]; D-glucose 6-phosphate + NADP+ -> D-glucono-1,5-lactone 6-phosphate + NADPH + H+ [Ortiz 2011]; D-glucose 6-phosphate + NADP+ -> 6-phospho-D-glucono-1,5-lactone + NADPH + H+ [Mercaldi 2016, Ortiz 2016]
Substrates and products in Trypanosoma cruzi: D-glucose 6-phosphate + NADP+ + H2O -> D-gluconate 6-phosphate + NADPH + H+ [Cordeiro 2010]
Cofactors in Trypanosoma cruzi: NADP+ [Ortiz 2011, Mercaldi 2016, Ortiz 2016]
Inhibitors (-) in Trypanosoma cruzi: 5alpha-androstan-16-alpha-bromo-3beta-ol-17-one (in vitro cell viability assays shows a LD50 of 20 microM for Trypanosoma cruzi epimastigotes) [Cordeiro 2010]; 5alpha-Androstan-3beta-ol-17-one (uncompetitive inhibitor) [Cordeiro 2010]; 5alpha-androsten-16-alpha-bromo-3beta-ol-17-one (potent inhibitor, in vitro cell viability assays shows a LD50 of 12 microM for Trypanosoma cruzi epimastigotes) [Cordeiro 2010]; D-glucose 6-phosphate [Cordeiro 2010]; dehydroandrosterone (uncompetitive inhibitor) [Cordeiro 2010]; (3alpha)-3,21-dihydroxypregnan-20-one [Ortiz 2016]; 16-bromoepiandrosterone (no activity at 0.03 mM) [Ortiz 2016]; epiandrosterone (uncompetitive inhibitor, 12% residual activity at 0.03 mM) [Ortiz 2016]; N-ethyl-N'-[(3alpha)-17-oxoandrostan-3-yl]urea [Ortiz 2016]; N-[(3alpha)-17-oxoandrostan-3-yl]sulfuric diamide [Ortiz 2016]; N-[(3alpha)-21-hydroxy-20-oxopregnan-3-yl]sulfuric diamide [Ortiz 2016]
Ki in Trypanosoma cruzi: 0.0048 mM for 5alpha-Androstan-3beta-ol-17-one (substrate D-glucose 6-phosphate, pH 7.6, temperature not specified in the publication) [Cordeiro 2010]; 0.0048 mM for 5alpha-Androstan-3beta-ol-17-one (substrate NADP+, pH 7.6, temperature not specified in the publication) [Cordeiro 2010]; 0.0215 mM for dehydroandrosterone (substrate D-glucose 6-phosphate, pH 7.6, temperature not specified in the publication) [Cordeiro 2010]; 0.0223 mM for dehydroandrosterone (substrate NADP+, pH 7.6, temperature not specified in the publication) [Cordeiro 2010]; 0.1053 mM for D-glucose 6-phosphate (pH 7.6, temperature not specified in the publication) [Cordeiro 2010]; 0.0025 mM for epiandrosterone (wild type enzyme, at pH 7.5 and 25°C) [Ortiz 2016]; 0.003 mM for epiandrosterone (mutant enzyme R408A, at pH 7.5 and 25°C) [Ortiz 2016]; 0.008 mM for epiandrosterone (mutant enzyme K84A, at pH 7.5 and 25°C) [Ortiz 2016]; 0.011 mM for epiandrosterone (mutant enzyme K83A, at pH 7.5 and 25°C) [Ortiz 2016]; 0.031 mM for epiandrosterone (mutant enzyme L80G, at pH 7.5 and 25°C) [Ortiz 2016]
IC50 in Trypanosoma cruzi: 0.000086 mM for 5alpha-androsten-16-alpha-bromo-3beta-ol-17-one (pH 7.6, temperature not specified in the publication) [Cordeiro 2010]; 0.000216 mM for 5alpha-androstan-16-alpha-bromo-3beta-ol-17-one (pH 7.6, temperature not specified in the publication) [Cordeiro 2010]; 0.0056 mM for dehydroandrosterone (pH 7.6, temperature not specified in the publication) [Cordeiro 2010]; 0.025 mM for 5alpha-Androstan-3beta-ol-17-one (pH 7.6, temperature not specified in the publication) [Cordeiro 2010]; 0.000015 mM for 16-bromoepiandrosterone (wild type enzyme, at pH 7.5 and 25°C) [Ortiz 2016]; 0.0015 mM for N-ethyl-N'-[(3alpha)-17-oxoandrostan-3-yl]urea (wild type enzyme, at pH 7.5 and 25°) [Ortiz 2016]; 0.0022 mM for N-[(3alpha)-17-oxoandrostan-3-yl]sulfuric diamide (wild type enzyme, at pH 7.5 and 25°) [Ortiz 2016]; 0.003 mM for epiandrosterone (wild type enzyme, at pH 7.5 and 25°C) [Ortiz 2016]
KM in Trypanosoma cruzi: 0.0225 mM for NADP+ (pH 7.6, temperature not specified in the publication) [Cordeiro 2010]; 0.206 mM for D-glucose 6-phosphate (pH 7.6, temperature not specified in the publication) [Cordeiro 2010]; 0.0474 mM for NADP+ (pH and temperature not specified in the publication) [Mercaldi 2016]; 0.21 mM for D-glucose 6-phosphate (pH and temperature not specified in the publication) [Mercaldi 2016]; 0.016 mM for NADP+ (wild type enzyme, at pH 7.5 and 25°C) [Ortiz 2016]; 0.017 mM for NADP+ (mutant enzyme K84A, at pH 7.5 and 25°C) [Ortiz 2016]; 0.017 mM for NADP+ (mutant enzyme R408A, at pH 7.5 and 25°C) [Ortiz 2016]; 0.021 mM for NADP+ (mutant enzyme K83A, at pH 7.5 and 25°C) [Ortiz 2016]; 0.074 mM for D-glucose 6-phosphate (mutant enzyme L80G, at pH 7.5 and 25°C) [Ortiz 2016]; 0.075 mM for NADP+ (mutant enzyme L80G, at pH 7.5 and 25°C) [Ortiz 2016]; 0.077 mM for D-glucose 6-phosphate (wild type enzyme, at pH 7.5 and 25°C) [Ortiz 2016]; 0.168 mM for D-glucose 6-phosphate (mutant enzyme R408A, at pH 7.5 and 25°C) [Ortiz 2016]; 0.537 mM for D-glucose 6-phosphate (mutant enzyme K83A, at pH 7.5 and 25°C) [Ortiz 2016]; 0.618 mM for D-glucose 6-phosphate (mutant enzyme K84A, at pH 7.5 and 25°C) [Ortiz 2016]
kcat in Trypanosoma cruzi: 57.1 s-1 for D-glucose 6-phosphate (pH 7.6, temperature not specified in the publication) [Cordeiro 2010]; 2 s-1 for D-glucose 6-phosphate (mutant enzyme L80G, at pH 7.5 and 25°C) [Ortiz 2016]; 2.7 s-1 for NADP+ (mutant enzyme L80G, at pH 7.5 and 25°C) [Ortiz 2016]; 2.8 s-1 for D-glucose 6-phosphate (mutant enzyme K83A, at pH 7.5 and 25°C) [Ortiz 2016]; 3 s-1 for NADP+ (mutant enzyme K83A, at pH 7.5 and 25°C) [Ortiz 2016]; 15 s-1 for D-glucose 6-phosphate (mutant enzyme R408A, at pH 7.5 and 25°C) [Ortiz 2016]; 19 s-1 for NADP+ (mutant enzyme R408A, at pH 7.5 and 25°C) [Ortiz 2016]; 24.6 s-1 for D-glucose 6-phosphate (mutant enzyme K84A, at pH 7.5 and 25°C) [Ortiz 2016]; 52 s-1 for NADP+ (wild type enzyme, at pH 7.5 and 25°C) [Ortiz 2016]; 58 s-1 for NADP+ (mutant enzyme K84A, at pH 7.5 and 25°C) [Ortiz 2016]; 62 s-1 for D-glucose 6-phosphate (wild type enzyme, at pH 7.5 and 25°C) [Ortiz 2016]
kcat/KM in Trypanosoma cruzi: 5 mM-1 s-1 for D-glucose 6-phosphate (mutant enzyme K83A, at pH 7.5 and 25°C) [Ortiz 2016]; 27 mM-1 s-1 for D-glucose 6-phosphate (mutant enzyme L80G, at pH 7.5 and 25°C) [Ortiz 2016]; 36 mM-1 s-1 for NADP+ (mutant enzyme L80G, at pH 7.5 and 25°C) [Ortiz 2016]; 40 mM-1 s-1 for D-glucose 6-phosphate (mutant enzyme K84A, at pH 7.5 and 25°C) [Ortiz 2016]; 89 mM-1 s-1 for D-glucose 6-phosphate (mutant enzyme R408A, at pH 7.5 and 25°C) [Ortiz 2016]; 140 mM-1 s-1 for NADP+ (mutant enzyme K83A, at pH 7.5 and 25°C) [Ortiz 2016]; 800 mM-1 s-1 for D-glucose 6-phosphate (wild type enzyme, at pH 7.5 and 25°C) [Ortiz 2016]; 1100 mM-1 s-1 for NADP+ (mutant enzyme R408A, at pH 7.5 and 25°C) [Ortiz 2016]; 3200 mM-1 s-1 for NADP+ (wild type enzyme, at pH 7.5 and 25°C) [Ortiz 2016]; 3400 mM-1 s-1 for NADP+ (mutant enzyme K84A, at pH 7.5 and 25°C) [Ortiz 2016]
Source tissue in Trypanosoma cruzi: different patterns of glucose-6-phosphate dehydrogenase activities are observed among strains Tulahuen S and Y along the growth curve and when cells are challenged with H2O2 [Mielniczki-Pereira 2007]
Variants in Trypanosoma cruzi: generation of a N-terminally truncated version of the enzyme glucose-6-phosphate dehydrogenase from Trypanosoma cruzi lacking the first 37 residues, mutant DELTA37N [Ortiz 2011]; K83A (the mutant shows decreased catalytic efficiency compared to the wild type enzyme) [Ortiz 2016]; K84A (the mutant shows decreased catalytic efficiency compared to the wild type enzyme) [Ortiz 2016]; L80G (the mutant shows decreased catalytic efficiency compared to the wild type enzyme) [Ortiz 2016]; R408A (the mutant shows decreased catalytic efficiency compared to the wild type enzyme) [Ortiz 2016]
Subunits in Trypanosoma cruzi: homotetramer (4 * 57500, SDS-PAGE) [Mercaldi 2016]
Molecular weight in Trypanosoma cruzi: 57500 Da (4 * 57500, SDS-PAGE) [Mercaldi 2016]
Crystal structure in Trypanosoma cruzi: N-terminally truncated enzyme mutant DELTA37N, sitting drop vapour diffusion method, from 20 mMTris-HCl, pH 8.0, and 5 mM D-glucose 6-phosphate, mixing of 0.002 ml reservoir solution, containing 6% PEG 400, 1.6 M ammonium sulfate, 0.1 M HEPES pH 7.5 without D-glucose 6-phosphate and 4% PEG 400, 1.8 M ammonium sulfate, 0.1 M Na HEPES pH 7.5, with D-glucose 6-phosphate, with 0.002 ml of protein solution, containing 20 mg/ml and 33 mg/ml protein, respectively, followed by equilibration against 0.09 ml of reservoir solution, 4 days, X-ray diffraction structure determination and analysis at 2.85-3.35 A resolution, molecular replacement [Ortiz 2011]; in complex with D-glucose 6-phosphate and NADPH, hanging drop vapor diffusion method, using 30% (w/v) jeffamine ED2003 and HEPES 0.1 M pH 7.0 [Mercaldi 2016]
Cloning in Trypanosoma cruzi: expression in Escherichia coli, His-tagged protein [Cordeiro 2010]; expressed in Escherichia coli BL21(DE3) cells [Ortiz 2016]
Purification in Trypanosoma cruzi: HisTrap column chromatography and Superdex 200 gel filtration [Ortiz 2016]
Names used in Trypanosoma cruzi: G6PDH [Ortiz 2011, Mercaldi 2016, Ortiz 2016]; glucose-6-phosphate dehydrogenase [Mercaldi 2016, Ortiz 2016]

Protein in Oncorhynchus mykiss: studied in [Erdogan 2005, Ciftci 2005, Sentrk 2009, Hisar 2009, Cankaya 2011]
Natural substrates and products in Oncorhynchus mykiss: D-glucose 6-phosphate + NADP+ -> D-glucono-1,5-lactone 6-phosphate + NADPH + H+ (first step in the pentose phosphate pathway) [Ciftci 2005]; D-glucose 6-phosphate + NADP+ -> D-glucono-1,5-lactone 6-phosphate + NADPH + H+ [Cankaya 2011]
Substrates and products in Oncorhynchus mykiss: D-glucose 6-phosphate + NADP+ -> D-glucono-1,5-lactone 6-phosphate + NADPH + H+ [Ciftci 2005, Sentrk 2009]
Cofactors in Oncorhynchus mykiss: NADP+ [Ciftci 2005, Sentrk 2009, Cankaya 2011]
Metals and ions in Oncorhynchus mykiss: Cd2+ (enzyme is stimulated in presence of 3 mg and 5 mg of Cd on the first day of experiment in gill, liver and kidney tissues. The stimulation effect of the 5 mg/l dose of Cd on G6PD and 6PGD enzyme activities is significantly diminished after seven days. The G6PDenzyme activity levels are stimulated by approximately 60% in gills, 68% in liver, and 67% in kidneys) [Hisar 2009]
Inhibitors (-) in Oncorhynchus mykiss: ammonia (inhibition in vitro and in vivo at sublethal concentration of 0.0022-0.0055 mM, IC50: 0.0187 mM) [Erdogan 2005]; Urea (inhibition in vitro and in vivo at sublethal concentration of 0.02-0.05 mM, IC50: 0.0238 mM) [Erdogan 2005]; marcaine (noncompetitive) [Ciftci 2005]; metamizol (competitive) [Ciftci 2005]; MgSO4 (competitive) [Ciftci 2005]; pental sodium (noncompetitive) [Ciftci 2005]; Vancomycin (competitive) [Ciftci 2005]; cypermethrin inhibits G6PD in vitro [Sentrk 2009]; deltamethrin inhibits G6PD both in vivo and in vitro, significantly inhibits activity after the 48th hour. Among pesticides, it is the most effective one, which is widely used both at homes and in agricultural fields. Deltamethrin inhibits the enzyme at very low doses, particularly in in vivo conditions, indicating that fish in natural and cultural environments are susceptible to this pesticide and that deltamethrin contaminations can be cause high mortality in fish population, which may lead to the increase in food insufficiency for increasing populations and cause disruption of ecological balance. Thus, usage of deltamethrin must be well controlled [Sentrk 2009]; propoxur inhibits G6PD in vitro [Sentrk 2009]; Cd2+ (noncompetitive inhibition) [Cankaya 2011]; Cu2+ (noncompetitive inhibition) [Cankaya 2011]; Fe2+ (strong competitive inhibition) [Cankaya 2011]; Hg2+ (noncompetitive inhibition) [Cankaya 2011]; Pb2+ (noncompetitive inhibition) [Cankaya 2011]; Zn2+ (noncompetitive inhibition) [Cankaya 2011]
Ki in Oncorhynchus mykiss: 0.00186 mM for Urea [Erdogan 2005]; 0.00226 mM for ammonia [Erdogan 2005]; 0.0446 mM for marcaine [Ciftci 2005]; 0.392 mM for metamizol [Ciftci 2005]; 0.748 mM for pental sodium [Ciftci 2005]; 1.466 mM for Vancomycin [Ciftci 2005]; 12.12 mM for MgSO4 [Ciftci 2005]; 0.197 mM for Fe2+ (pH 6.0, 25°C) [Cankaya 2011]; 0.213 mM for Pb2+ (pH 6.0, 25°C) [Cankaya 2011]; 0.542 mM for Hg2+ (pH 6.0, 25°C) [Cankaya 2011]; 1.721 mM for Cu2+ (pH 6.0, 25°C) [Cankaya 2011]; 2.034 mM for Cd2+ (pH 6.0, 25°C) [Cankaya 2011]; 2.77 mM for Zn2+ (pH 6.0, 25°C) [Cankaya 2011]
IC50 in Oncorhynchus mykiss: 0.0187 mM for ammonia (inhibition in vitro and in vivo at sublethal concentration of 0.0022-0.0055 mM, IC50: 0.0187 mM) [Erdogan 2005]; 0.0238 mM for Urea (inhibition in vitro and in vivo at sublethal concentration of 0.02-0.05 mM, IC50: 0.0238 mM) [Erdogan 2005]; 0.39 mM for Fe2+ (pH 6.0, 25°C) [Cankaya 2011]; 0.78 mM for Pb2+ (pH 6.0, 25°C) [Cankaya 2011]; 0.87 mM for Hg2+ (pH 6.0, 25°C) [Cankaya 2011]; 1.19 mM for Cu2+ (pH 6.0, 25°C) [Cankaya 2011]; 1.97 mM for Cd2+ (pH 6.0, 25°C) [Cankaya 2011]; 2.16 mM for Zn2+ (pH 6.0, 25°C) [Cankaya 2011]
Specific activity in Oncorhynchus mykiss: 16.7 µmol/min/mg (purified enzyme) [Erdogan 2005]; 15.43 µmol/min/mg (purified enzyme) [Ciftci 2005]; 36.25 µmol/min/mg (purified enzyme, pH 6.0, 25°C) [Cankaya 2011]
Function in Oncorhynchus mykiss: metabolism (rate-limiting enzyme of the pentose-phosphate pathway) [Cankaya 2011]
Source tissue in Oncorhynchus mykiss: erythrocyte [Erdogan 2005, Ciftci 2005, Sentrk 2009]; gill (enzyme is stimulated in presence of 3 mg and 5 mg of Cd on the first day of experiment in gill, liver and kidney tissues. The stimulation effect of the 5 mg/l dose of Cd on G6PD and 6PGD enzyme activities is significantly diminished after seven days. The G6PD enzyme activity levels are stimulated by approximately 60% in gills) [Hisar 2009]; kidney (enzyme activity of G6PD enzyme is significantly stimulated after three days in liver and kidney tissues at a dose of 1 mg/l Cdand is stimulated on the first day of experiment in gill, liver and kidney tissues at doses of 3 and 5 mg/l Cd. The stimulation effect of the 5 mg/l dose of Cd on G6PD and 6PGD enzyme activities is significantly diminished after seven days. The G6PDenzyme activity levels are stimulated by approximately 67% in kidney) [Hisar 2009]; liver (enzyme activity of G6PD enzyme is significantly stimulated after three days in liver and kidney tissues at a dose of 1 mg/l Cd and is stimulated on the first day of experiment in gill, liver and kidney tissues at doses of 3 and 5 mg/l Cd. The stimulation effect of the 5 mg/l dose of Cd on G6PD and 6PGD enzyme activities is significantly diminished after seven days. The G6PDenzyme activity levels are stimulated by approximately 68% in liver) [Hisar 2009]; liver [Cankaya 2011]
Subunits in Oncorhynchus mykiss: x * 48500, SDS-PAGE [Cankaya 2011]
Molecular weight in Oncorhynchus mykiss: 48500 Da (x * 48500, SDS-PAGE) [Cankaya 2011]
pH optimum in Oncorhynchus mykiss: 6 (assay at) [Cankaya 2011]
Temperature optimum in Oncorhynchus mykiss: 25 °C (assay at) [Cankaya 2011]
Purification in Oncorhynchus mykiss: native enzyme 1600fold from erythrocytes by ammonium sulfate fractionation, and 2',5'-ADP affinity chromatography to homogeneity [Erdogan 2005]; native enzyme 2488fold from hemolysate by ammonium sulfate, dialysis, and 2',5'-ADP affinity chromatography [Ciftci 2005]; by ammonium sulfate precipitation and affinity chromatography, 1691fold, with a yield of 63% [Sentrk 2009]; native enzyme 1010fold from liver by 2',5'-ADP affinity chromatography [Cankaya 2011]
Names used in Oncorhynchus mykiss: G6PD [Erdogan 2005, Ciftci 2005, Sentrk 2009, Cankaya 2011]; glucose 6-phosphate dehydrogenase [Erdogan 2005, Ciftci 2005, Cankaya 2011]; D-glucose 6-phosphate: NADP+ oxidoreductase [Ciftci 2005]
Specific activity (µmol/min/mg) in Oncorhynchus mykiss: 16.24 purified enzyme [Sentrk 2009]
Ki (mM) in Oncorhynchus mykiss: 1.84 deltamethrin [Sentrk 2009]; 2.63 cypermethrin [Sentrk 2009]; 16.55 propoxur [Sentrk 2009]
IC50 (mM) in Oncorhynchus mykiss: 0.63 Oncorhynchus mykiss cypermethrin 1.02 Oncorhynchus mykiss propoxur 12 Oncorhynchus mykiss deltamethrin [Sentrk 2009]

Protein in Bos taurus: studied in [Julian 1975, McKerns 1975, Zhang 2000, Gupte 2008, Ibrahim 2015]
Reaction and mechanism in Bos taurus: D-glucose 6-phosphate + NADP+ = 6-phospho-D-glucono-1,5-lactone + NADPH + H+ (physiological regulating function is discussed) [Zhang 2000]
Natural substrates and products in Bos taurus: D-glucose 6-phosphate + H2O + NADP+ <=> D-gluconate 6-phosphate + NADPH + H+ (product: 6-phosphoglucono-delta-lactone) [Julian 1975, McKerns 1975]; D-glucose 6-phosphate + H2O + NADP+ <=> D-gluconate 6-phosphate + NADPH + H+ [Zhang 2000]; D-glucose 6-phosphate + NADP+ -> 6-phospho-D-glucono-1,5-lactone + NADPH + H+ [Ibrahim 2015]
Substrates and products in Bos taurus: D-glucose 6-phosphate + NAD+ -> D-glucono-1,5-lactone 6-phosphate + NADH + H+ [McKerns 1975]
Cofactors in Bos taurus: NADP+ [Julian 1975, McKerns 1975, Zhang 2000, Ibrahim 2015]; NADPH [Julian 1975, McKerns 1975]; NAD+ [McKerns 1975]
Metals and ions in Bos taurus: Mg2+ (activation) [McKerns 1975]; Co2+ (about 110% activity at 5 mM (isoform G6PD1)) [Ibrahim 2015]; Mg2+ (about 130% activity at 5 mM (isoform G6PD2), about 150% activity at 5 mM (isoform G6PD1)) [Ibrahim 2015]; Mn2+ (about 112% activity at 2 mM (isoform G6PD1)) [Ibrahim 2015]; not influenced by Ca2+ [Ibrahim 2015]; Ni2+ (about 110% activity at 5 mM (isoform G6PD2), about 115% activity at 2 mM (isoform G6PD1)) [Ibrahim 2015]
Inhibitors (-) in Bos taurus: estrogen [McKerns 1975]; p-chloromercuribenzoate [McKerns 1975]; progesterone [McKerns 1975]; glucose (at concentration above 10 mM) [Zhang 2000]; Cu2+ (potent inhibitor, about 65% residual activity at 2 mM (isoform G6PD2), about 50% residual activity at 2 mM (isoform G6PD1)) [Ibrahim 2015]; Fe2+ (potent inhibitor, about 10% residual activity at 5 mM (isoform G6PD2), about 30% residual activity at 5 mM (isoform G6PD1)) [Ibrahim 2015]; Mn2+ (about 10% residual activity at 5 mM (isoform G6PD2)) [Ibrahim 2015]; NADPH (competitive inhibition) [Ibrahim 2015]; Zn2+ (potent inhibitor, about 58% residual activity at 5 mM (isoform G6PD2), about 35% residual activity at 2 mM (isoform G6PD1)) [Ibrahim 2015]
Ki in Bos taurus: 0.012 mM for NADPH (isoform G6PD1, at pH 8.0, temperature not specified in the publication) [Ibrahim 2015]; 0.03 mM for NADPH (isoform G6PD2, at pH 8.0, temperature not specified in the publication) [Ibrahim 2015]
KM in Bos taurus: 0.0056 mM for NADP+ [McKerns 1975]; 0.042 mM for D-glucose 6-phosphate (cosubstrate NADP+) [McKerns 1975]; 0.047 mM for NAD+ [McKerns 1975]; 0.059 mM for NADP+ (isoform G6PD1, at pH 8.0, temperature not specified in the publication) [Ibrahim 2015]; 0.06 mM for NADP+ (isoform G6PD1, at pH 8.0, temperature not specified in the publication) [Ibrahim 2015]
Specific activity in Bos taurus: 0.0374 µmol/min/mg (crude extract, at pH 8.0, temperature not specified in the publication) [Ibrahim 2015]; 0.916 µmol/min/mg (isoform G6PD1, after 24.49fold purification, at pH 8.0, temperature not specified in the publication) [Ibrahim 2015]; 2.221 µmol/min/mg (isoform G6PD2, after 59.38fold purification, at pH 8.0, temperature not specified in the publication) [Ibrahim 2015]
Source tissue in Bos taurus: mammary gland [Julian 1975]; adrenal cortex [McKerns 1975]; artery (G6PD is more than 2fold higher in pulmonary arteries compared with coronary arteries) [Gupte 2008]; liver [Ibrahim 2015]
Subunits in Bos taurus: monomer (1 * 28000, isoform G6PD1, SDS-PAGE) [Ibrahim 2015]; monomer (1 * 66000, isoform G6PD2, SDS-PAGE) [Ibrahim 2015]
Molecular weight in Bos taurus: 238700 Da (ultracentrifugation) [McKerns 1975]; 28000 Da (isoform G6PD1, gel filtration) [Ibrahim 2015]; 66000 Da (isoform G6PD2, gel filtration) [Ibrahim 2015]
pH optimum in Bos taurus: 8-9 [McKerns 1975]; 8 (isoform G6PD1) [Ibrahim 2015]; 8.2 (isoform G6PD2) [Ibrahim 2015]
Temperature optimum in Bos taurus: 25 °C (assay at) [Julian 1975]; 37 °C [McKerns 1975]
pI in Bos taurus: 5.7-5.9 (isoform G6PD2, isoelectric focusing) [Ibrahim 2015]; 7.7-7.9 (isoform G6PD1, isoelectric focusing) [Ibrahim 2015]
Stability in Bos taurus: EDTA stabilizes [Julian 1975]; thioglycolate stabilizes [Julian 1975]
Purification in Bos taurus: ammonium sulfate precipitation, DEAE-cellulose column chromatography, and Sephacryl S-300 gel filtration, and 2',5'-ADP Sepharose 4B column chromatography [Ibrahim 2015]
Names used in Bos taurus: G6PD [Gupte 2008]; G6PD1 (isoform) [Ibrahim 2015]; G6PD2 (isoform) [Ibrahim 2015]; glucose-6-phosphate dehydrogenase [Ibrahim 2015]

References:
[Julian 1975] Julian, G.R.; Reithel, F.J. Glucose-6-phosphate dehydrogenase from bovine mammary gland (1975), Methods Enzymol., 41, 183-188.
[McKerns 1975] McKerns, K.W. Glucose-6-phosphate dehydrogenase from cow adrenal cortex-1 (1975), Methods Enzymol., 41, 188-196.
[Zhang 2000] Zhang, Z.; Apse, K.; Pang, J.; Stanton, R.C. High glucose inhibits glucose-6-phosphate dehydrogenase via cAMP in aortic endothelial cells (2000), J. Biol. Chem., 275, 40042-40047.
[Erdogan 2005] Erdogan, O.; Hisar, O.; Koeroglu, G.; Ciltas, A. Sublethal ammonia and urea concentrations inhibit rainbow trout (Oncorhynchus mykiss) erythrocyte glucose 6-phosphate dehydrogenase (2005), Comp. Biochem. Physiol. C, 141C, 145-150.
[Ciftci 2005] Ciftci, M. Effects of some drugs on the activity of glucose 6-phosphate dehydrogenase from rainbow trout (Oncorhynchus mykiss) erythrocytes in vitro (2005), J. Enzyme Inhib. Med. Chem., 20, 485-489.
[Mielniczki-Pereira 2007] Mielniczki-Pereira, A.A.; Chiavegatto, C.M.; Lopez, J.A.; Colli, W.; Alves, M.J.; Gadelha, F.R. Trypanosoma cruzi strains, Tulahuen 2 and Y, besides the difference in resistance to oxidative stress, display differential glucose-6-phosphate and 6-phosphogluconate dehydrogenases activities (2007), Acta Trop., 101, 54-60.
[Gupte 2008] Gupte, S.A. Glucose-6-phosphate dehydrogenase: a novel therapeutic target in cardiovascular diseases (2008), Curr. Opin. Investig. Drugs, 9, 993-1000.
[Sentrk 2009] Sentrk, M.; Ceyhun, S.B.; Erdogan, O.; Kfrevioglu, O.I. In vitro and in vivo effects of some pesticides on glucose-6-phosphate dehydrogenase enzyme activity from rainbow trout (Oncorhynchus mykiss) erythrocytes (2009), Pestic. Biochem. Physiol., 95, 95-99.
[Hisar 2009] Hisar, O.; Sönmez, A.; Beydemir, A.; Hisar, A.; Yanik, T.; Cronin, T. Kinetic behaviour of glucose 6-phosphate dehydrogenase and 6-phosphogluconate dehydrogenase in different tissues of rainbow trout (Oncorhynchus mykiss) exposed to non-lethal concentrations of cadmium (2009), Acta Vet. Brno, 78, 179-185.
[Cordeiro 2010] Cordeiro, A.T.; Thiemann, O.H. 16-Bromoepiandrosterone, an activator of the mammalian immune system, inhibits glucose 6-phosphate dehydrogenase from Trypanosoma cruzi and is toxic to these parasites grown in culture (2010), Bioorg. Med. Chem., 18, 4762-4768.
[Ortiz 2011] Ortiz, C.; Larrieux, N.; Medeiros, A.; Botti, H.; Comini, M.; Buschiazzo, A. Expression, crystallization and preliminary X-ray crystallographic analysis of glucose-6-phosphate dehydrogenase from the human pathogen Trypanosoma cruzi in complex with substrate (2011), Acta Crystallogr. Sect. F, 67, 1457-1461.
[Olavarria 2012] Olavarria, K.; Valdes, D.; Cabrera, R. The cofactor preference of glucose-6-phosphate dehydrogenase from Escherichia coli - modeling the physiological production of reduced cofactors (2012), FEBS J., 279, 2296-2309.
[Banerjee 1972] Banerjee, S.; Fraenkel, D.G. Glucose-6-phosphate dehydrogenase from Escherichia coli and from a "high-level" mutant (1972), J. Bacteriol., 110, 155-160.
[Sanwal 1970] Sanwal, B.D. Regulatory mechanisms involving nicotinamide adenine nucleotides as allosteric effectors. 3. Control of glucose 6-phosphate dehydrogenase (1970), J. Biol. Chem., 245, 1626-1631.
[Cavalieri 1973] Cavalieri, R.L.; Sable, H.Z. Enzymes of pentose biosynthesis. II. Evidence that the proposed control of glucose 6-phosphate dehydrogenase by reduced diphosphopyridine nucleotide is an instrumental artifact (1973), J. Biol. Chem., 248, 2815-2817.
[Cankaya 2011] Cankaya, M.; Sisecioglu, M.; Ciftci, M.; Ozdemir, H. Effects of some metal ions on trout liver glucose 6-phosphate dehydrogenase (2011), Res. J. Environ. Toxicol., 5, 385-391.
[Mercaldi 2016] Mercaldi, G.; Dawson, A.; Hunter, W.; Cordeiro, A. The structure of a Trypanosoma cruzi glucose-6-phosphate dehydrogenase reveals differences from the mammalian enzyme (2016), FEBS Lett., 590, 2776-2786.
[Ortiz 2016] Ortiz, C.; Moraca, F.; Medeiros, A.; Botta, M.; Hamilton, N.; Comini, M.; Schmidt, T. Binding mode and selectivity of steroids towards glucose-6-phosphate dehydrogenase from the pathogen Trypanosoma cruzi (2016), Molecules, 21, 368.
[Fuentealba 2016] Fuentealba, M.; Munoz, R.; Maturana, P.; Krapp, A.; Cabrera, R. Determinants of cofactor specificity for the glucose-6-phosphate dehydrogenase from Escherichia coli: simulation, kinetics and evolutionary studies (2016), PLoS ONE, 11, e0152403.
[Ibrahim 2015] Ibrahim, M.A.; Ghazy, A.H.; Salem, A.M.; Ghazy, M.A.; Abdel-Monsef, M.M. Biochemical characterization of buffalo liver glucose-6-phosphate dehydrogenase isoforms (2015), Protein J., 34, 193-204.